A drug

Properties
  Component: Esflurbiprofen, Mentha oil

Efficacy
  Analgesic, Anti-inflammatory

Metabolism
  Enzyme: CYP2C9

Class
  Metabolizing enzyme substrate
  DG01642  CYP2C9 substrate

This drug is Esflurbiprofen and mentha oil.
KEGG drug D10746
Also called: Loqoa (TN)

Classification
  Therapeutic category of drugs in Japan > 2  Agents affecting individual organs > 26  Epidermides > 264  Analgesics, anti-itchings, astringents, anti-inflammatory agents > 2649  Others
  Drug groups > Metabolizing enzyme substrate > DG01642  CYP2C9 substrate
  New drug approvals in Japan [br08318.html] > Drugs with new active ingredients
  Drug metabolizing enzymes and transporters [br08309.html] > Drug metabolizing enzymes

Comment
  Esflurbiprofen is metabolized by CYP2C9.
  Therapeutic category: 2649
  Product: D10746<JP>

Cross-references
  PubChem: 254741707
